MNXR197085: uracilylalanine synthase

Reaction: uracil (MNXM1368456) + O-acetyl-L-serine (MNXM418) = Isowillardiine (MNXM18779) + H(+) (MNXM1) + acetate (MNXM26)
Mass and charge balanced.
EC numbers: 2.5.1.53 (uracilylalanine synthase)

The same reaction in each source database:
- MetaCyc RXN-7543: O-acetyl-L-serine + uracil => H+ + L-isowillardiine + acetate
